Text mining of the figure suggests these Mus musculus genes: Src, Grb2, Ce2

Caption: The proposed effect sites of kallistatin through integrin signaling pathway. Kallistatin inhibited the both of PI3 K/AKT and Erk/MAPK resulted in a downregulation of Bcl-2 expression for the anti-apoptotic homologs, and an upregulation for the pro-apoptotic homologs, and inhinited the phosphorylation integrin β3 and suppresses the expression of Grb2 for the cell migration
Paper: Inhibition of integrin β3, a binding partner of kallistatin, leads to reduced viability, invasion and proliferation in NCI-H446 cells. Guoquan Wang, et al. Cancer Cell Int. 2016;16:90. PMC5134261, Fig. 10
Pathway figure: Proposed effect sites of kallistatin through integrin signaling pathway
